ent-8alpha-hydroxylabd-13-en-15-yl diphosphate (cpd37835) in ModelSEED biochemistry

formula C20H35O8P2, charge -3; SMILES C/C(=C\COP(=O)([O-])OP(=O)([O-])[O-])CC[C@H]1[C@]2(C)CCCC(C)(C)[C@H]2CC[C@]1(C)O; InChIKey ZDGVATANBJCRHY-BVVYIIRBSA-K

Synonyms: (2E)-5-[(1S,2S,4aR,8aR)-2-hydroxy-2,5,5,8a-tetramethyldecahydronaphthalen-1-yl]-3-methylpent-2-en-1-yl diphosphate; ent-8alpha-hydroxylabd-13-en-15-yl diphosphate(3-)

ChEBI 138223

Formed in:
- H2O + Geranylgeranyl diphosphate => ent-8alpha-hydroxylabd-13-en-15-yl diphosphate (rxn53742)
Consumed in:
- ent-8alpha-hydroxylabd-13-en-15-yl diphosphate => PPi + ent-13-epi-manoyl oxide (rxn49220)